vanchrobactin biosynthesis (MetaCyc pathway; reactions matched in BKMS-react)

1. ATP + L-Arginine <=> Diphosphate + (L-Arginyl)adenylate
   enzyme: L-arginine-[L-arginyl-carrier protein] ligase (EC 6.2.1.63); no enzyme assigned
   note: natural substrates
   ids: MetaCyc RXN-19498; BRENDA BR53046
2. ATP + 2,3-dihydroxybenzoate = diphosphate + (2,3-dihydroxybenzoyl)adenylate
   enzyme: no enzyme assigned; 2,3-dihydroxybenzoate-[aryl-carrier protein] ligase (EC 6.2.1.71) [Escherichia coli K-12 entE; Bacillus subtilis subsp. subtilis str. 168 dhbE]
   note: the first step of two-step reaction (see R12777, R01504+R12776); natural substrates
   ids: KEGG R01504; MetaCyc DHBAMPLIG-RXN; BRENDA BR53292
3. ATP + L-serine = diphosphate + (L-seryl)adenylate
   enzyme: L-serine-[L-seryl-carrier protein] ligase (EC 6.2.1.72) [Escherichia coli K-12 entF]; no enzyme assigned
   note: natural substrates
   ids: MetaCyc ENTF-RXN; SABIO-RK 981; BRENDA BR53318
4. (L-arginyl)adenylate + holo-[L-arginyl-carrier protein] = AMP + L-arginyl-[L-arginyl-carrier protein]
   enzyme: no enzyme assigned; L-arginine-[L-arginyl-carrier protein] ligase (EC 6.2.1.63)
   note: natural substrates, protein
   ids: MetaCyc RXN-19499; BRENDA BR53047
5. (2,3-Dihydroxybenzoyl)adenylate + Aryl-carrier protein <=> AMP + 2,3-Dihydroxybenzoyl-[aryl-carrier protein]
   enzyme: no enzyme assigned; 2,3-dihydroxybenzoate-[aryl-carrier protein] ligase (EC 6.2.1.71) [Escherichia coli K-12 entE; Bacillus subtilis subsp. subtilis str. 168 dhbE]
   note: natural substrates, generic, protein
   ids: MetaCyc RXN-19446; BRENDA BR53293
6. (L-seryl)adenylate + holo-[L-seryl-carrier protein] = AMP + L-seryl-[L-seryl-carrier protein]
   enzyme: no enzyme assigned; L-serine-[L-seryl-carrier protein] ligase (EC 6.2.1.72) [Escherichia coli K-12 entF]
   note: natural substrates, protein
   ids: MetaCyc RXN-16905; BRENDA BR53319
7. 2,3-dihydroxybenzoyl-[aryl-carrier protein] + L-arginyl-[L-arginyl-carrier protein] = 2,3-dihydroxybenzoyl-L-arginyl-[L-arginyl-carrier protein] + aryl-carrier protein + H+
   enzyme:  (EC 2.3.1)
   note: natural substrates, generic, protein
   ids: MetaCyc RXN-19501
8. 2,3-dihydroxybenzoyl-L-arginyl-[L-arginyl-carrier protein] + L-seryl-[L-seryl-carrier protein] + H2O = vanchrobactin + holo-[L-arginyl-carrier protein] + holo-[L-seryl-carrier protein] + H+
   enzyme:  (EC 2.3.1)
   note: natural substrates, protein
   ids: MetaCyc RXN-19502
Gene names in square brackets are Swiss-Prot proteins with that EC number.